P4HB: innate immunity interactions
Curated in InnateDB. Organism: Homo sapiens.

BMI1 interacts with P4HB (physical association). coimmunoprecipitation, epithelial cell, prostate gland, PMID 24457600; affinity chromatography technology, PMID 24457600
EZH2 interacts with P4HB (physical association). anti bait coimmunoprecipitation, epithelial cell, prostate gland, PMID 24457600; affinity chromatography technology, PMID 24457600
IL7R interacts with P4HB (physical association). anti bait coimmunoprecipitation, CD4-positive helper T cell, PMID 20167604
SUZ12 interacts with P4HB (physical association). anti bait coimmunoprecipitation, epithelial cell, prostate gland, PMID 24457600; affinity chromatography technology, PMID 24457600